Pathway figure: PI3K/AKT/mTOR signaling pathway in cancer
Paper: Emerging roles of class I PI3K inhibitors in modulating tumor microenvironment and immunity. Pu Sun, et al. Acta Pharmacol Sin. 2020 Nov;41(11):1395-1402. PMC7656798, F1
Possible Homo sapiens genes, matched automatically to the figure's text: PTEN, TSC2, TSC1, MTOR

Caption: Class I PI3K isoforms are heterodimers consisting of p110 and p85 or p87/p101 subunits. Class IA PI3Ks can be activated by RTKs, GPCRs, RAS and other adapter proteins, while class IB PI3K is exclusively activated by GPCRs. When PI3K is activated by upstream signals, PtdIns(3,4,5)P3 (PIP3) is generated from PtdIns(4,5)P2 (PIP2) and activates downstream signaling pathways, such as the AKT/mTOR pathway. The activated PI3K pathway ultimately contributes to cell growth, proliferation, survival, motility and migration.
